A compound

Properties:
* Formula: C64H100O32
* Exact mass: 1380.6198
* Mol weight: 1381.46

Reactions:
* Quillaic acid 3-O-beta-D-xylosyl-1,3-(beta-D-galactosyl-1,2)-beta-D-glucuronide-28-O-alpha-L-rhamnosyl-1,2-beta-D-fucoside + UDP-D-xylose <=> this compound + UDP (R13159, EC 2.4.2.-)
* this compound + UDP-D-xylose <=> Quillaic acid 3-O-beta-D-xylosyl-1,3-(beta-D-galactosyl-1,2)-beta-D-glucuronide-28-O-beta-D-xylosyl-1,3-beta-D-xylosyl-1,4-alpha-L-rhamnosyl-1,2-beta-D-fucoside + UDP (R13161, EC 2.4.2.-)
* this compound + UDP-apiose <=> Quillaic acid 3-O-beta-D-xylosyl-1,3-(beta-D-galactosyl-1,2)-beta-D-glucuronide-28-O-beta-D-apiosyl-1,3-beta-D-xylosyl-1,4-alpha-L-rhamnosyl-1,2-beta-D-fucoside + UDP (R13162, EC 2.4.2.-)

Pathways:
* Biosynthesis of various plant secondary metabolites (map00999)
* Metabolic pathways (map01100)
* Biosynthesis of secondary metabolites (map01110)

Modules:
* QS-7 biosynthesis, 2,3-epoxysqualene => QS-7 (M00971)

This compound is Quillaic acid 3-O-beta-D-xylosyl-1,3-(beta-D-galactosyl-1,2)-beta-D-glucuronide-28-O-beta-D-xylosyl-1,4-alpha-L-rhamnosyl-1,2-beta-D-fucoside.
KEGG compound C22660
Also called: Quillaic acid 3-O-beta-D-Xyl-(1->3)-[beta-D-Gal-(1->2)]-beta-D-GlcA-28-O-beta-D-Xyl-(1->4)-alpha-L-Rha-(1->2)-beta-D-Fuc

Cross-references:
* PubChem: 497620019
